Possible Homo sapiens genes, matched automatically to the figure's text: TRAF6, MST1, IRAK1, RIGI, TRAF3, IRF3, MAVS, TBK1, CGAS

Caption: The crosstalk between YAP pathway and NF-κB signaling and innate antiviral response.
Paper: YAP at the progression of inflammation. Libin Chen, et al. Front Cell Dev Biol. 2023;11:1204033. PMC10311505, F3
Pathway figure: YAP at the progression of inflammation
